# The Ly-6 Neurotoxin-like Protein1 Precursor (Lynx1) Family (TC 8.A.31)

Transporter Classification Database family. Class 8: Accessory Factors Involved in Transport; subclass 8.A: Auxiliary transport proteins. Superfamily: Aerolysin Superfamily. 8 transport systems.

8.A.31.1.1  The Ly-6/neurotoxin-like protein1 precursor, Lynx1. The NMR structure is available (Lyukmanova et al. 2011).
Example: Lynx1 of Homo sapiens (Q9BZG9) [Animals]
Protein: LYNX1 (Q9BZG9) - Ly-6/neurotoxin-like protein 1 - Homo sapiens (Human)
Structures: 1VYE, 2L03
OMIM: 606110
Pfam: PF00021

8.A.31.1.2  Ly6/PLAUR domain-containing protein of 183 aas
Example: Ly6/PLAUR domain-containing protein of Homo sapiens [Animal]
Protein: LYPD6B (Q8NI32) - Ly6/PLAUR domain-containing protein 6B - Homo sapiens (Human) - 1 TMS - Cell membrane / Lipid-anchor

8.A.31.1.3  The secreted Ly-6/uPAR-related protein, SLURP-1 of 103 aas and 1 or 2 TMSs. It is found in epithelium, sensory neurons and immune cells. Point mutations in the slurp-1 gene cause the autosomal inflammation skin disease, Mal de Meleda. SLURP-1 is considered an autocrine/paracrine hormone that regulates growth and differentiation of keratinocytes and controls inflammation and malignant cell transformation. The antiproliferative activity of SLURP-1 is related to the 'metabotropic' signaling pathway through α7-nAChR, that activates intracellular signaling cascades without opening the receptor channel (Lyukmanova et al. 2016). Thus, SLURP-1 is an allosteric antogonist of the α7 nicotinic acetylcholine receptor.
Example: SLURP-1 of Homo sapiens
Protein: SLURP1 (P55000) - Secreted Ly-6/uPAR-related protein 1 - Homo sapiens (Human) - Secreted
Structures: 2MUO, 2MUP

8.A.31.1.4  Prostate and testis expressed protein 4, PATE4 or SVS VII, is a heat labile phospholipid binding protein of 99 aas with 1 N-terminal TMS. It enhances sperm motility and binds to calmodulin to inhibit calcium transport into spermatozoa. It may also modulate the function of nicotinic acetylcholine receptors (Luo et al. 2001).
Example: PATE4 of Mus musculus
Protein: Pate4 (Q09098) - Prostate and testis expressed protein 4 - Mus musculus (Mouse) - 1 TMS - Secreted

8.A.31.2.1  
Protein: BAA34115.1

8.A.31.2.2  
Protein: LY6S (P0DTL4) - Lymphocyte antigen 6S - Homo sapiens (Human)

8.A.31.2.3  
Protein: H0XTB1

8.A.31.2.4  
Protein: G9L2A8